Reaction: a reduced two electron carrier (MNXM36) + a 3-dehydropyranoside (MNXM728948) = a pyranoside (MNXM727737) + Acceptor (MNXM8975)
Not balanced or not checked.
Compounds:
- a reduced two electron carrier (MNXM36; metacycM:Donor-H2), H4*, charge 0, SMILES [H][*]([H])([H])[H]
- a 3-dehydropyranoside (MNXM728948; chebi:75507), C6H9O6*, charge 0, SMILES [*]OC1OC(CO)C(O)C(=O)C1O
- a pyranoside (MNXM727737; chebi:75504), C6H11O6*, charge 0, SMILES [*]OC1OC(CO)C(O)C(O)C1O
- Acceptor (MNXM8975; keggC:C00028)

The same reaction in each source database:
- MetaCyc: a pyranoside + an oxidized electron carrier = a 3-dehydropyranoside + a reduced two electron carrier
- ModelSEED: Acceptor + Pyranosides = 3-Dehydropyranosides + Donor-H2

Names: pyranose dehydrogenase (acceptor); PDH; RXN-7962.c; pyranose dehydrogenase; pyranose-quinone oxidoreductase; pyranose:acceptor oxidoreductase; quinone-dependent pyranose dehydrogenase
EC numbers: 1.1.99.29 (pyranose dehydrogenase (acceptor))
Source identifiers: MetaCyc RXN-7962, ModelSEED rxn24533
MetaNetX MNXR122093
